Curated chemical-gene interactions, Comparative Toxicogenomics Database
Organism: Sus scrofa

Effects on cell and tissue processes:
- [the compound co-treated with aluminosilicate] results in decreased superoxide dismutase activity, in Serum (PMID 23904328)

Compound: Silicon Dioxide (MeSH D012822)
